# MG149
Type: synthetic organic

Targets:
- lysine acetyltransferase 5 [KAT5] (inhibitor, inhibition, selective; pIC50 4.1; human; PMID 22100137)
- lysine acetyltransferase 8 [KAT8] (inhibitor, inhibition, selective; pIC50 4.3; human; PMID 22100137)